Curated chemical-gene interactions, Comparative Toxicogenomics Database (part 4 of 14)
Organism: Mus musculus

- [Tetrachlorodibenzodioxin co-treated with the compound] results in increased expression of CELSR3 mRNA (PMID 17942748)
- [Tetrachlorodibenzodioxin co-treated with the compound] results in increased expression of CENPA mRNA (PMID 17942748)
- [Tetrachlorodibenzodioxin co-treated with the compound] results in increased expression of CENPU mRNA (PMID 17942748)
- [Tetrachlorodibenzodioxin co-treated with the compound] results in decreased expression of CENPX mRNA (PMID 17942748)
- [Tetrachlorodibenzodioxin co-treated with the compound] results in increased expression of CENTD2 mRNA (PMID 17942748)
- [Tetrachlorodibenzodioxin co-treated with the compound] results in increased expression of CES1E mRNA (PMID 17942748)
- [Tetrachlorodibenzodioxin co-treated with the compound] results in decreased expression of CES2A mRNA (PMID 17942748)
- [Tetrachlorodibenzodioxin co-treated with the compound] results in increased expression of CETN3 mRNA (PMID 17942748)
- [Ibuprofen co-treated with hydroxyibuprofen co-treated with Diclofenac co-treated with the compound] results in decreased expression of CFAP97D1 mRNA (PMID 37844793)
- [Tetrachlorodibenzodioxin co-treated with the compound] results in increased expression of CFB mRNA (PMID 17942748)
- [Tetrachlorodibenzodioxin co-treated with the compound] results in decreased expression of CFD mRNA (PMID 17942748)
- [Tetrachlorodibenzodioxin co-treated with the compound] results in decreased expression of CFH mRNA (PMID 17942748)
- [Tetrachlorodibenzodioxin co-treated with the compound] results in increased expression of CFI mRNA (PMID 17942748)
- [Tetrachlorodibenzodioxin co-treated with the compound] results in increased expression of CFL2 mRNA (PMID 17942748)
- [Tetrachlorodibenzodioxin co-treated with the compound] results in increased expression of CFTR mRNA (PMID 17942748)
- [Tetrachlorodibenzodioxin co-treated with the compound] results in increased expression of CGA mRNA (PMID 17942748)
- [Tetrachlorodibenzodioxin co-treated with the compound] results in increased expression of CHAD mRNA (PMID 17942748)
- [Ibuprofen co-treated with hydroxyibuprofen co-treated with Diclofenac co-treated with the compound] results in decreased expression of CHCHD1 mRNA (PMID 37844793)
- [Tetrachlorodibenzodioxin co-treated with the compound] results in increased expression of CHCHD1 mRNA (PMID 17942748)
- [Tetrachlorodibenzodioxin co-treated with the compound] results in increased expression of CHCHD5 mRNA (PMID 17942748)
- [Tetrachlorodibenzodioxin co-treated with the compound] results in increased expression of CHCHD6 mRNA (PMID 17942748)
- [Tetrachlorodibenzodioxin co-treated with the compound] results in increased expression of CHEK1 mRNA (PMID 17942748)
- [Tetrachlorodibenzodioxin co-treated with the compound] results in increased expression of CHGB mRNA (PMID 17942748)
- [Tetrachlorodibenzodioxin co-treated with the compound] results in increased expression of CHMP3 mRNA (PMID 17942748)
- [Tetrachlorodibenzodioxin co-treated with the compound] results in increased expression of CHN1 mRNA (PMID 17942748)
- [Tetrachlorodibenzodioxin co-treated with the compound] results in increased expression of CHRNE mRNA (PMID 17942748)
- [Tetrachlorodibenzodioxin co-treated with the compound] results in increased expression of CHST1 mRNA (PMID 17942748)
- [Tetrachlorodibenzodioxin co-treated with the compound] results in increased expression of CHST10 mRNA (PMID 17942748)
- [Tetrachlorodibenzodioxin co-treated with the compound] results in increased expression of CHTF18 mRNA (PMID 17942748)
- [Tetrachlorodibenzodioxin co-treated with the compound] results in increased expression of CHUK mRNA (PMID 17942748)
- [Tetrachlorodibenzodioxin co-treated with the compound] results in increased expression of CIAO1 mRNA (PMID 17942748)
- [Tetrachlorodibenzodioxin co-treated with the compound] results in increased expression of CIAO3 mRNA (PMID 17942748)
- [Ibuprofen co-treated with hydroxyibuprofen co-treated with Diclofenac co-treated with the compound] results in decreased expression of CIB1 mRNA (PMID 37844793)
- [Tetrachlorodibenzodioxin co-treated with the compound] results in increased expression of CIB1 mRNA (PMID 17942748)
- [Tetrachlorodibenzodioxin co-treated with the compound] results in increased expression of CIDEA mRNA (PMID 17942748)
- [Tetrachlorodibenzodioxin co-treated with the compound] results in decreased expression of CIRBP mRNA (PMID 17942748)
- [the compound co-treated with ESR1 protein] inhibits the reaction [IL1B protein results in increased expression of CISH mRNA] (PMID 12072388)
- the compound inhibits the reaction [IL1B protein results in increased expression of CISH mRNA] (PMID 12072388)
- [Tetrachlorodibenzodioxin co-treated with the compound] results in increased expression of CISH mRNA (PMID 17942748)
- [Tetrachlorodibenzodioxin co-treated with the compound] results in increased expression of CITED2 mRNA (PMID 17942748)
- [Tetrachlorodibenzodioxin co-treated with the compound] results in increased expression of CITED4 mRNA (PMID 17942748)
- [Tetrachlorodibenzodioxin co-treated with the compound] results in increased expression of CKB mRNA (PMID 17942748)
- [Tetrachlorodibenzodioxin co-treated with the compound] results in increased expression of CKM mRNA (PMID 17942748)
- [Tetrachlorodibenzodioxin co-treated with the compound] results in increased expression of CKMT1 mRNA (PMID 17942748)
- [Tetrachlorodibenzodioxin co-treated with the compound] results in increased expression of CKS1B mRNA (PMID 17942748)
- [Tetrachlorodibenzodioxin co-treated with the compound] results in increased expression of CKS2 mRNA (PMID 17942748)
- [Tetrachlorodibenzodioxin co-treated with the compound] results in increased expression of CLCN3 mRNA (PMID 17942748)
- [Tetrachlorodibenzodioxin co-treated with the compound] results in increased expression of CLCNKB mRNA (PMID 17942748)
- [Tetrachlorodibenzodioxin co-treated with the compound] results in decreased expression of CLDN3 mRNA (PMID 17942748)
- [Tetrachlorodibenzodioxin co-treated with the compound] results in increased expression of CLDN4 mRNA (PMID 17942748)
- [Tetrachlorodibenzodioxin co-treated with the compound] results in increased expression of CLDN7 mRNA (PMID 17942748)
- [Tetrachlorodibenzodioxin co-treated with the compound] results in increased expression of CLEC11A mRNA (PMID 17942748)
- [Tetrachlorodibenzodioxin co-treated with the compound] results in increased expression of CLEC4A2 mRNA (PMID 17942748)
- [Tetrachlorodibenzodioxin co-treated with the compound] results in increased expression of CLEC4D mRNA (PMID 17942748)
- [Tetrachlorodibenzodioxin co-treated with the compound] results in increased expression of CLEC4F mRNA (PMID 17942748)
- [Tetrachlorodibenzodioxin co-treated with the compound] results in increased expression of CLIC1 mRNA (PMID 17942748)
- [Tetrachlorodibenzodioxin co-treated with the compound] results in increased expression of CLIP1 mRNA (PMID 17942748)
- [Tetrachlorodibenzodioxin co-treated with the compound] results in increased expression of CLK3 mRNA (PMID 17942748)
- [Tetrachlorodibenzodioxin co-treated with the compound] results in decreased expression of CLMN mRNA (PMID 17942748)
- [Tetrachlorodibenzodioxin co-treated with the compound] results in increased expression of CLNS1A mRNA (PMID 17942748)
- [Tetrachlorodibenzodioxin co-treated with the compound] results in increased expression of CLOCK mRNA (PMID 17942748)
- [Tetrachlorodibenzodioxin co-treated with the compound] results in increased expression of CLPP mRNA (PMID 17942748)
- [Tetrachlorodibenzodioxin co-treated with the compound] results in increased expression of CLTA mRNA (PMID 17942748)
- [Tetrachlorodibenzodioxin co-treated with the compound] results in increased expression of CLTC mRNA (PMID 17942748)
- [Tetrachlorodibenzodioxin co-treated with the compound] results in increased expression of CMAS mRNA (PMID 17942748)
- [Tetrachlorodibenzodioxin co-treated with the compound] results in increased expression of CMKLR2 mRNA (PMID 17942748)
- [Tetrachlorodibenzodioxin co-treated with the compound] results in increased expression of CNGA2 mRNA (PMID 17942748)
- [Tetrachlorodibenzodioxin co-treated with the compound] results in increased expression of CNIH2 mRNA (PMID 17942748)
- [Tetrachlorodibenzodioxin co-treated with the compound] results in increased expression of CNN1 mRNA (PMID 17942748)
- [Tetrachlorodibenzodioxin co-treated with the compound] results in increased expression of CNNM2 mRNA (PMID 17942748)
- [Tetrachlorodibenzodioxin co-treated with the compound] results in increased expression of CNOT4 mRNA (PMID 17942748)
- [Tetrachlorodibenzodioxin co-treated with the compound] results in increased expression of CNR2 mRNA (PMID 17942748)
- [Tetrachlorodibenzodioxin co-treated with the compound] results in increased expression of CNTNAP2 mRNA (PMID 17942748)
- [Tetrachlorodibenzodioxin co-treated with the compound] results in increased expression of COG8 mRNA (PMID 17942748)
- [Tetrachlorodibenzodioxin co-treated with the compound] results in increased expression of COL11A1 mRNA (PMID 17942748)
- [Tetrachlorodibenzodioxin co-treated with the compound] results in increased expression of COL13A1 mRNA (PMID 17942748)
- [Tetrachlorodibenzodioxin co-treated with the compound] results in increased expression of COL15A1 mRNA (PMID 17942748)
- [Tetrachlorodibenzodioxin co-treated with the compound] results in increased expression of COL18A1 mRNA (PMID 17942748)
- [Tetrachlorodibenzodioxin co-treated with the compound] results in increased expression of COL1A1 mRNA (PMID 17942748)
- [Tetrachlorodibenzodioxin co-treated with the compound] results in increased expression of COL1A2 mRNA (PMID 17942748)
- [Tetrachlorodibenzodioxin co-treated with the compound] results in increased expression of COL26A1 mRNA (PMID 17942748)
- [Tetrachlorodibenzodioxin co-treated with the compound] results in increased expression of COL2A1 mRNA (PMID 17942748)
- [Tetrachlorodibenzodioxin co-treated with the compound] results in increased expression of COL4A1 mRNA (PMID 17942748)
- [Tetrachlorodibenzodioxin co-treated with the compound] results in increased expression of COL4A2 mRNA (PMID 17942748)
- [Tetrachlorodibenzodioxin co-treated with the compound] results in increased expression of COL5A1 mRNA (PMID 17942748)
- [Tetrachlorodibenzodioxin co-treated with the compound] results in increased expression of COL5A2 mRNA (PMID 17942748)
- [Tetrachlorodibenzodioxin co-treated with the compound] results in increased expression of COL6A1 mRNA (PMID 17942748)
- [Tetrachlorodibenzodioxin co-treated with the compound] results in increased expression of COL6A2 mRNA (PMID 17942748)
- [Tetrachlorodibenzodioxin co-treated with the compound] results in increased expression of COL6A3 mRNA (PMID 17942748)
- [Tetrachlorodibenzodioxin co-treated with the compound] results in increased expression of COMMD1 mRNA (PMID 17942748)
- [Tetrachlorodibenzodioxin co-treated with the compound] results in increased expression of COMMD10 mRNA (PMID 17942748)
- [Tetrachlorodibenzodioxin co-treated with the compound] results in increased expression of COMMD2 mRNA (PMID 17942748)
- [Tetrachlorodibenzodioxin co-treated with the compound] results in increased expression of COMMD7 mRNA (PMID 17942748)
- [Tetrachlorodibenzodioxin co-treated with the compound] results in increased expression of COMMD9 mRNA (PMID 17942748)
- [Tetrachlorodibenzodioxin co-treated with the compound] results in increased expression of COMP mRNA (PMID 17942748)
- [Tetrachlorodibenzodioxin co-treated with the compound] results in increased expression of COMT mRNA (PMID 17942748)
- [Tetrachlorodibenzodioxin co-treated with the compound] results in increased expression of COPB2 mRNA (PMID 17942748)
- [Tetrachlorodibenzodioxin co-treated with the compound] results in increased expression of COPE mRNA (PMID 17942748)
- [Tetrachlorodibenzodioxin co-treated with the compound] results in increased expression of COPG1 mRNA (PMID 17942748)
- [Tetrachlorodibenzodioxin co-treated with the compound] results in increased expression of COPS3 mRNA (PMID 17942748)
- [Tetrachlorodibenzodioxin co-treated with the compound] results in increased expression of COPS4 mRNA (PMID 17942748)
- [Tetrachlorodibenzodioxin co-treated with the compound] results in increased expression of COPS6 mRNA (PMID 17942748)
- [Tetrachlorodibenzodioxin co-treated with the compound] results in increased expression of COPZ1 mRNA (PMID 17942748)
- [Tetrachlorodibenzodioxin co-treated with the compound] results in increased expression of COQ7 mRNA (PMID 17942748)
- [Tetrachlorodibenzodioxin co-treated with the compound] results in increased expression of CORO1B mRNA (PMID 17942748)
- [Tetrachlorodibenzodioxin co-treated with the compound] results in increased expression of CORO2B mRNA (PMID 17942748)
- [Tetrachlorodibenzodioxin co-treated with the compound] results in increased expression of CORO7 mRNA (PMID 17942748)
- [Tetrachlorodibenzodioxin co-treated with the compound] results in increased expression of COX5A mRNA (PMID 17942748)
- [Tetrachlorodibenzodioxin co-treated with the compound] results in increased expression of COX5B mRNA (PMID 17942748)
- [Tetrachlorodibenzodioxin co-treated with the compound] results in increased expression of COX6C mRNA (PMID 17942748)
- [Tetrachlorodibenzodioxin co-treated with the compound] results in decreased expression of COX7A2L mRNA (PMID 17942748)
- [Tetrachlorodibenzodioxin co-treated with the compound] results in increased expression of COX7C mRNA (PMID 17942748)
- [Tetrachlorodibenzodioxin co-treated with the compound] results in increased expression of CP mRNA (PMID 17942748)
- [Tetrachlorodibenzodioxin co-treated with the compound] results in increased expression of CPA3 mRNA (PMID 17942748)
- [Tetrachlorodibenzodioxin co-treated with the compound] results in increased expression of CPA5 mRNA (PMID 17942748)
- [Tetrachlorodibenzodioxin co-treated with the compound] results in increased expression of CPB1 mRNA (PMID 17942748)
- [Tetrachlorodibenzodioxin co-treated with the compound] results in increased expression of CPD mRNA (PMID 17942748)
- [Tetrachlorodibenzodioxin co-treated with the compound] results in decreased expression of CPE mRNA (PMID 17942748)
- [Tetrachlorodibenzodioxin co-treated with the compound] results in increased expression of CPN1 mRNA (PMID 17942748)
- [Tetrachlorodibenzodioxin co-treated with the compound] results in increased expression of CPNE2 mRNA (PMID 17942748)
- [Tetrachlorodibenzodioxin co-treated with the compound] results in increased expression of CPNE3 mRNA (PMID 17942748)
- [Tetrachlorodibenzodioxin co-treated with the compound] results in increased expression of CPNE8 mRNA (PMID 17942748)
- [Tetrachlorodibenzodioxin co-treated with the compound] results in increased expression of CPOX mRNA (PMID 17942748)
- the compound promotes the reaction [[lard co-treated with Cholesterol co-treated with Sucrose] results in increased expression of CPT1A mRNA] (PMID 24440342)
- [Tetrachlorodibenzodioxin co-treated with the compound] results in increased expression of CPT1A mRNA (PMID 17942748)
- [Tetrachlorodibenzodioxin co-treated with the compound] results in increased expression of CPT1B mRNA (PMID 17942748)
- [Tetrachlorodibenzodioxin co-treated with the compound] results in increased expression of CPT1C mRNA (PMID 17942748)
- [Tetrachlorodibenzodioxin co-treated with the compound] results in increased expression of CRABP2 mRNA (PMID 17942748)
- [Tetrachlorodibenzodioxin co-treated with the compound] results in increased expression of CRAMP1 mRNA (PMID 17942748)
- [Tetrachlorodibenzodioxin co-treated with the compound] results in increased expression of CRAT mRNA (PMID 17942748)
- [Tetrachlorodibenzodioxin co-treated with the compound] results in increased expression of CREB1 mRNA (PMID 17942748)
- [Tetrachlorodibenzodioxin co-treated with the compound] results in increased expression of CREB3L3 mRNA (PMID 17942748)
- [Tetrachlorodibenzodioxin co-treated with the compound] results in increased expression of CRIM1 mRNA (PMID 17942748)
- [Tetrachlorodibenzodioxin co-treated with the compound] results in increased expression of CRIP1 mRNA (PMID 17942748)
- [Tetrachlorodibenzodioxin co-treated with the compound] results in increased expression of CRK mRNA (PMID 17942748)
- [Tetrachlorodibenzodioxin co-treated with the compound] results in increased expression of CRNKL1 mRNA (PMID 17942748)
- [Tetrachlorodibenzodioxin co-treated with the compound] results in increased expression of CRTAP mRNA (PMID 17942748)
- [Tetrachlorodibenzodioxin co-treated with the compound] results in increased expression of CRY1 mRNA (PMID 17942748)
- [Tetrachlorodibenzodioxin co-treated with the compound] results in increased expression of CRYAA mRNA (PMID 17942748)
- [Tetrachlorodibenzodioxin co-treated with the compound] results in increased expression of CRYAB mRNA (PMID 17942748)
- [Tetrachlorodibenzodioxin co-treated with the compound] results in increased expression of CRYBA1 mRNA (PMID 17942748)
- [Tetrachlorodibenzodioxin co-treated with the compound] results in increased expression of CRYBA2 mRNA (PMID 17942748)
- [Tetrachlorodibenzodioxin co-treated with the compound] results in increased expression of CRYGB mRNA (PMID 17942748)
- [Tetrachlorodibenzodioxin co-treated with the compound] results in increased expression of CRYGE mRNA (PMID 17942748)
- [Tetrachlorodibenzodioxin co-treated with the compound] results in increased expression of CRYGN mRNA (PMID 17942748)
- [Tetrachlorodibenzodioxin co-treated with the compound] results in increased expression of CRYGS mRNA (PMID 17942748)
- [Tetrachlorodibenzodioxin co-treated with the compound] results in increased expression of CRYL1 mRNA (PMID 17942748)
- [Tetrachlorodibenzodioxin co-treated with the compound] results in increased expression of CS mRNA (PMID 17942748)
- [Tetrachlorodibenzodioxin co-treated with the compound] results in increased expression of CSE1L mRNA (PMID 17942748)
- [Tetrachlorodibenzodioxin co-treated with the compound] results in increased expression of CSF1 mRNA (PMID 17942748)
- [Tetrachlorodibenzodioxin co-treated with the compound] results in increased expression of CSF1R mRNA (PMID 17942748)
- [Tetrachlorodibenzodioxin co-treated with the compound] results in increased expression of CSF2 mRNA (PMID 17942748)
- [Tetrachlorodibenzodioxin co-treated with the compound] results in increased expression of CSF2RB2 mRNA (PMID 17942748)
- [Tetrachlorodibenzodioxin co-treated with the compound] results in increased expression of CSNK1G1 mRNA (PMID 17942748)
- [Tetrachlorodibenzodioxin co-treated with the compound] results in increased expression of CSNK1G3 mRNA (PMID 17942748)
- [Tetrachlorodibenzodioxin co-treated with the compound] results in increased expression of CSNK2A1 mRNA (PMID 17942748)
- [Tetrachlorodibenzodioxin co-treated with the compound] results in increased expression of CSNK2A2 mRNA (PMID 17942748)
- [Tetrachlorodibenzodioxin co-treated with the compound] results in increased expression of CSNK2B mRNA (PMID 17942748)
- [Tetrachlorodibenzodioxin co-treated with the compound] results in increased expression of CSRNP1 mRNA (PMID 17942748)
- [Tetrachlorodibenzodioxin co-treated with the compound] results in increased expression of CSRP2 mRNA (PMID 17942748)
- [Tetrachlorodibenzodioxin co-treated with the compound] results in increased expression of CST6 mRNA (PMID 17942748)
- [Tetrachlorodibenzodioxin co-treated with the compound] results in increased expression of CSTB mRNA (PMID 17942748)
- [Tetrachlorodibenzodioxin co-treated with the compound] results in increased expression of CSTF1 mRNA (PMID 17942748)
- [Tetrachlorodibenzodioxin co-treated with the compound] results in increased expression of CSTF2 mRNA (PMID 17942748)
- [Tetrachlorodibenzodioxin co-treated with the compound] results in increased expression of CSTF2T mRNA (PMID 17942748)
- [Tetrachlorodibenzodioxin co-treated with the compound] results in increased expression of CSTF3 mRNA (PMID 17942748)
- [Tetrachlorodibenzodioxin co-treated with the compound] results in increased expression of CTCF mRNA (PMID 17942748)
- [Tetrachlorodibenzodioxin co-treated with the compound] results in increased expression of CTDP1 mRNA (PMID 17942748)
- [Tetrachlorodibenzodioxin co-treated with the compound] results in increased expression of CTH mRNA (PMID 17942748)
- [Tetrachlorodibenzodioxin co-treated with the compound] results in increased expression of CTNNA2 mRNA (PMID 17942748)
- [Tetrachlorodibenzodioxin co-treated with the compound] results in increased expression of CTNNB1 mRNA (PMID 17942748)
- [Tetrachlorodibenzodioxin co-treated with the compound] results in increased expression of CTPS1 mRNA (PMID 17942748)
- [Tetrachlorodibenzodioxin co-treated with the compound] results in increased expression of CTR9 mRNA (PMID 17942748)
- [Tetrachlorodibenzodioxin co-treated with the compound] results in increased expression of CTSA mRNA (PMID 17942748)
- [Tetrachlorodibenzodioxin co-treated with the compound] results in increased expression of CTSH mRNA (PMID 17942748)
- [Tetrachlorodibenzodioxin co-treated with the compound] results in increased expression of CTSL mRNA (PMID 17942748)
- [Tetrachlorodibenzodioxin co-treated with the compound] results in increased expression of CTSS mRNA (PMID 17942748)
- [Tetrachlorodibenzodioxin co-treated with the compound] results in increased expression of CTSW mRNA (PMID 17942748)
- [Tetrachlorodibenzodioxin co-treated with the compound] results in increased expression of CTSZ mRNA (PMID 17942748)
- [Tetrachlorodibenzodioxin co-treated with the compound] results in increased expression of CUTC mRNA (PMID 17942748)
- [Tetrachlorodibenzodioxin co-treated with the compound] results in increased expression of CUX1 mRNA (PMID 17942748)
- [Tetrachlorodibenzodioxin co-treated with the compound] results in increased expression of CUX2 mRNA (PMID 17942748)
- [Tetrachlorodibenzodioxin co-treated with the compound] results in increased expression of CXCL1 mRNA (PMID 17942748)
- CXCL10 promotes the reaction [the compound results in increased expression of CXCL9 mRNA] (PMID 36329302)
- CXCL10 promotes the reaction [the compound results in increased expression of CXCR3 mRNA] (PMID 36329302)
- CXCL10 promotes the reaction [the compound results in increased expression of CXCR3 protein] (PMID 36329302)
- CXCL10 promotes the reaction [the compound results in increased expression of EGR1 mRNA] (PMID 36329302)
- CXCL10 promotes the reaction [the compound results in increased expression of EGR1 protein] (PMID 36329302)
- CXCL10 promotes the reaction [the compound results in increased expression of ICAM1 mRNA] (PMID 36329302)
- CXCL10 promotes the reaction [the compound results in increased expression of RORC mRNA] (PMID 36329302)
- CXCL10 promotes the reaction [the compound results in increased secretion of GOT1 protein] (PMID 36329302)
- CXCL10 promotes the reaction [the compound results in increased secretion of GPT protein] (PMID 36329302)
- Digoxin inhibits the reaction [the compound results in increased expression of CXCL10 mRNA] (PMID 36329302)
- Digoxin inhibits the reaction [the compound results in increased expression of CXCL10 protein] (PMID 36329302)
- [Tetrachlorodibenzodioxin co-treated with the compound] results in increased expression of CXCL10 mRNA (PMID 17942748)
- Ursodeoxycholic Acid inhibits the reaction [the compound results in increased expression of CXCL10 mRNA] (PMID 38244730)
- [Tetrachlorodibenzodioxin co-treated with the compound] results in increased expression of CXCL14 mRNA (PMID 17942748)
- the compound promotes the reaction [IL1B protein results in increased expression of CXCL2 mRNA] (PMID 12072388)
- [the compound co-treated with ESR1 protein] inhibits the reaction [IL1B protein results in increased expression of CXCL5 mRNA] (PMID 12072388)
- the compound inhibits the reaction [IL1B protein results in increased expression of CXCL5 mRNA] (PMID 12072388)
- Digoxin inhibits the reaction [the compound results in increased expression of CXCL9 mRNA] (PMID 36329302)
- Digoxin inhibits the reaction [the compound results in increased expression of CXCL9 protein] (PMID 36329302)
- the compound inhibits the reaction [IL1B protein results in increased expression of CXCL9 mRNA] (PMID 12072388)
- Ursodeoxycholic Acid inhibits the reaction [the compound results in increased expression of CXCL9 mRNA] (PMID 38244730)
- 18alpha-glycyrrhetinic acid inhibits the reaction [the compound results in increased expression of CXCR3 mRNA] (PMID 38244730)
- Digoxin inhibits the reaction [the compound results in increased expression of CXCR3 mRNA] (PMID 36329302)
- Digoxin inhibits the reaction [the compound results in increased expression of CXCR3 protein] (PMID 36329302)
- [Tetrachlorodibenzodioxin co-treated with the compound] results in increased expression of CXXC5 mRNA (PMID 17942748)
- [Tetrachlorodibenzodioxin co-treated with the compound] results in increased expression of CYB561D2 mRNA (PMID 17942748)
- [Tetrachlorodibenzodioxin co-treated with the compound] results in increased expression of CYB5A mRNA (PMID 17942748)
- [Tetrachlorodibenzodioxin co-treated with the compound] results in increased expression of CYC1 mRNA (PMID 17942748)
- [Tetrachlorodibenzodioxin co-treated with the compound] results in increased expression of CYCS mRNA (PMID 17942748)
- [Tetrachlorodibenzodioxin co-treated with the compound] results in increased expression of CYFIP1 mRNA (PMID 17942748)
- [Tetrachlorodibenzodioxin co-treated with the compound] results in increased expression of CYGB mRNA (PMID 17942748)
- [Tetrachlorodibenzodioxin co-treated with the compound] results in increased expression of CYP11A1 mRNA (PMID 17942748)
- [Ibuprofen co-treated with hydroxyibuprofen co-treated with Diclofenac co-treated with the compound] results in increased expression of CYP19A1 mRNA (PMID 37844793)
- [Tetrachlorodibenzodioxin co-treated with the compound] results in decreased expression of CYP21A1 mRNA (PMID 17942748)
- [Tetrachlorodibenzodioxin co-treated with the compound] results in increased expression of CYP24A1 mRNA (PMID 17942748)
- [Ibuprofen co-treated with hydroxyibuprofen co-treated with Diclofenac co-treated with the compound] results in increased expression of CYP26B1 mRNA (PMID 37844793)
- [the compound co-treated with Metformin] results in decreased expression of CYP27A1 mRNA (PMID 34058177)
- [Metformin co-treated with the compound] results in decreased expression of CYP27A1 protein (PMID 34058177)
- [Tetrachlorodibenzodioxin co-treated with the compound] results in increased expression of CYP2A5 mRNA (PMID 17942748)
- [Tetrachlorodibenzodioxin co-treated with the compound] results in increased expression of CYP2C70 mRNA (PMID 17942748)
- [Tetrachlorodibenzodioxin co-treated with the compound] results in increased expression of CYP2D22 mRNA (PMID 17942748)
- [Tetrachlorodibenzodioxin co-treated with the compound] results in increased expression of CYP2D26 mRNA (PMID 17942748)
- [Tetrachlorodibenzodioxin co-treated with the compound] results in decreased expression of CYP2F2 mRNA (PMID 17942748)
- [Tetrachlorodibenzodioxin co-treated with the compound] results in increased expression of CYP2J5 mRNA (PMID 17942748)
- [Tetrachlorodibenzodioxin co-treated with the compound] results in increased expression of CYP2S1 mRNA (PMID 17942748)
- ESR1 gene mutant form inhibits the reaction [the compound results in decreased expression of CYP3A11 mRNA] (PMID 29112739)
- [Tetrachlorodibenzodioxin co-treated with the compound] results in increased expression of CYP3A11 mRNA (PMID 17942748)
- [Tetrachlorodibenzodioxin co-treated with the compound] results in decreased expression of CYP4B1 mRNA (PMID 17942748)
- [Tetrachlorodibenzodioxin co-treated with the compound] results in increased expression of CYP4F13 mRNA (PMID 17942748)
- alisol B 23-acetate promotes the reaction [the compound results in decreased expression of CYP7A1 mRNA] (PMID 26040663)
- ESR1 gene mutant form inhibits the reaction [the compound results in decreased expression of CYP7A1 mRNA] (PMID 29112739)
- ESR1 protein promotes the reaction [the compound results in decreased expression of CYP7A1 mRNA] (PMID 16606610)
- [the compound co-treated with Metformin] results in decreased expression of CYP7A1 mRNA (PMID 34058177)
- [Metformin co-treated with the compound] results in decreased expression of CYP7A1 protein (PMID 34058177)
- pregna-4,17-diene-3,16-dione inhibits the reaction [alisol B 23-acetate promotes the reaction [the compound results in decreased expression of CYP7A1 mRNA]] (PMID 26040663)
- pregna-4,17-diene-3,16-dione inhibits the reaction [the compound results in decreased expression of CYP7A1 mRNA] (PMID 26040663)
- SRT1720 inhibits the reaction [the compound results in decreased expression of CYP7A1 mRNA] (PMID 27818225)
- ESR1 protein promotes the reaction [the compound results in increased expression of CYP7B1 mRNA] (PMID 16606610)
- [the compound co-treated with Metformin] results in decreased expression of CYP7B1 mRNA (PMID 34058177)
- alisol B 23-acetate promotes the reaction [the compound results in decreased expression of CYP8B1 mRNA] (PMID 26040663)
- ESR1 protein promotes the reaction [the compound results in decreased expression of CYP8B1 mRNA] (PMID 16606610)
- [the compound co-treated with Metformin] results in decreased expression of CYP8B1 mRNA (PMID 34058177)
- [Metformin co-treated with the compound] results in decreased expression of CYP8B1 protein (PMID 34058177)
- pregna-4,17-diene-3,16-dione inhibits the reaction [alisol B 23-acetate promotes the reaction [the compound results in decreased expression of CYP8B1 mRNA]] (PMID 26040663)

Compound: Ethinyl Estradiol (MeSH D004997)
